Divergent rhodium-catalyzed electrochemical vinylic C–H annulation of acrylamides with alkynes
Divergent rhodium-catalyzed electrochemical vinylic C–H annulation of acrylamides with alkynes. Yi-Kang Xing, et al. Nat Commun. 2021;12:930. PMC7876044, F9

The catalytic cycle starts from C–H activation, and then alkyne insertion leads to the seven-membered ring vinyl-rhodium intermediate D. Subsequently intermediate D undergoes either the classic neutral concerted reductive elimination to produce intermediate E, or the ionic stepwise pathway to produce complex 10. Finally, product formation under anodic oxidation, and complex A is regenerated.
